OXGR1-mediated signaling via G-alpha-11 (phospholipase c-activating, IP3, DAG) following itaconate-binding (Human).
GO-CAM causal activity model. Organism: Homo sapiens.

Activities in causal order:
1. G protein-coupled receptor activity, enabled by OXGR1 [direct assay: PMID 36919698]
   occurs in: plasma membrane [PMID 36571463]
   part of: phospholipase C-activating G protein-coupled receptor signaling pathway [PMID 36919698]
   small-molecule activator (+): itaconate(2-)
   directly positively regulates (+) step 2 (GNA11 G protein activity) [direct assay: PMID 36919698]

2. G protein activity, enabled by GNA11 [direct assay: PMID 31073061]
   occurs in: plasma membrane [PMID 18703424]
   part of: phospholipase C-activating G protein-coupled receptor signaling pathway [PMID 31073061]
   directly positively regulates (+) step 3 (PLCB3 phosphatidylinositol-4,5-bisphosphate phospholipase C activity) [direct assay: PMID 31073061]

3. phosphatidylinositol-4,5-bisphosphate phospholipase C activity, enabled by PLCB3 [direct assay: PMID 9188725]
   occurs in: cytoplasm [PMID 29122926]
   output: 1D-myo-inositol 1,4,5-trisphosphate(6-) [PMID 9188725]; 1,2-diacyl-sn-glycerol [PMID 9188725]
   part of: phospholipase C-activating serotonin receptor signaling pathway [PMID 20966218]

Gene products: GNA11, OXGR1, PLCB3